# TEAD2-multiprotein complex

Organism: Mus musculus
Source: CORUM
Purification: affinity chromatography technologies;  cosedimentation through density gradients
Reference: PMID 11358867

In pull down experiments the authors analysed 12 proteins (T1-T12). T1/T2 correspond to YAP, T8 to MUPP1, T10 to 14-3-3, the remaining proteins couldn't be identified. Sedimentation experiments revealed that only about 5% of the complex preparation sedimented as TEAD2-multiprotein complex, about 20 % as monomeric TEAD2 protein, about 75% as TEAD2-YAP complex.

Subunits (4):
- Tead2 (TEA domain family member 2): Transcriptional enhancer factor TEF-4 
- Ywhaq (tyrosine 3-monooxygenase/tryptophan 5-monooxygenase activation protein theta): 14-3-3 protein theta 
- Mpdz (multiple PDZ domain crumbs cell polarity complex component): Multiple PDZ domain protein
- Yap1 (yes-associated protein 1): Transcriptional coactivator YAP1

Functions: regulation of RNA biosynthetic process; regulation of transcription, DNA-templated
